Reaction: 1-hexadecanoyl-sn-glycero-3-phosphocholine (MNXM1107742) + R total 2 position (MNXM739609) = phosphatidylcholine(1+) (MNXM726687) + H2O (WATER)
Not balanced or not checked.
Compounds:
- 1-hexadecanoyl-sn-glycero-3-phosphocholine (MNXM1107742; chebi:72998), C24H50NO7P, charge 0, SMILES CCCCCCCCCCCCCCCC(=O)OC[C@@H](O)COP(=O)([O-])OCC[N+](C)(C)C
- R total 2 position (MNXM739609; biggM:Rtotal2), CO2*, charge -1, SMILES [*]C(=O)[O-]
- phosphatidylcholine(1+) (MNXM726687; chebi:49183), C10H19NO8P*2, charge 1, SMILES [*]C(=O)OCC(COP(=O)(O)OCC[N+](C)(C)C)OC([*])=O
- H2O (WATER; mnx:WATER), H2O, charge 0, SMILES [H]O[H]

The same reaction in each source database:
- BiGG: H+ + R total 2 position + 1-Palmitoylglycerophosphocholine = H2O H2O + Phosphatidylcholine (homo sapiens)

Names: Formation of 1-Palmitoylglycerophosphocholine by Phospholipase A2

Source identifiers: BiGG PCHOLPALM_HSPLA2
MetaNetX MNXR160424
